Relations of Homo sapiens DOK1 in Comparative Toxicogenomics Database, through Pathway Commons
Pathway Commons computed the links between genes from records about chemicals. Many just mean that two genes share a chemical or a treatment in the cited papers.

DOK1 is affected by (-)-epigallocatechin 3-gallate [PMID 22079256]; 5-aza-2'-deoxycytidine [PMID 21856257]; CGP 52608 [PMID 28238834]; Vitamin E [PMID 19244175]; benzo[a]pyrene [PMID 32234424]; caffeine [PMID 35688186]; cisplatin [PMID 27392435]; coumarin [PMID 35688186]; diazinon [PMID 22964155]; doxorubicin [PMID 29803840]; imatinib methanesulfonate [PMID 19366808]; potassium chromate [PMID 22079256]; silicon dioxide [PMID 23806026, 25895662]; sorafenib [PMID 19366808]; sunitinib [PMID 31533062]; testosterone [PMID 33359661]; valproic acid [PMID 29154799].
DOK1 is in a complex with RORA.